Predicted human protein complexes, hu.MAP 2.0, confidence level 3 of 5 (1 is the highest)

Complex 01858: WDR48, USP46, WDR20, DMWD
Complex 01876: TUBA1C, DNAJA1, TUBB4B, TUBB6
Complex 01877: THUMPD1, PUS7
Complex 01878: RPL22L1, C7orf50, RBM34, NKRF, RPL8
Complex 01897: SMARCAD1, ZNF785, BEND3, TRIO
Complex 01906: KAT6B, MEAF6
Complex 01916: TLE1, TLE5, TLE4
Complex 01922: NKAPL, NKAP
Complex 01924: HSP90B1, OS9
Complex 01969: FLRT1, FLRT3
Complex 01983: SRP14, SRP72, SRP9
Complex 01989: SMN1;SMN2, GEMIN8, GEMIN7, GEMIN4, GEMIN6, DDX20
Complex 02014: RANGRF, SGCZ, SP3
Complex 02019: FAM193B, TRIM35, TRIM10
Complex 02034: ATP6V0A2, ATP6V0D1, ATP6V0A1
Complex 02050: TBC1D31, CCDC77, CEP72
Complex 02058: SERGEF, DPH3
Complex 02074: PPP1CB, SH2D4A, PSPC1
Complex 02082: MSRA, DRD2
Complex 02084: TENT4B, GPATCH4
Complex 02090: ITGB1BP1, KRIT1, CCM2
Complex 02095: C8orf74, FGFR3, FGFR1, FGFR2
Complex 02099: PLVAP, LVRN
Complex 02100: GTPBP4, DDX18, MRTO4, RRP15, NOP2, NIP7
Complex 02115: SARS1, PGM2, PDXK, FAH
Complex 02117: PACSIN2, THG1L
Complex 02138: PGM2L1, ABAT, PPIA
Complex 02144: SUPT20H, YEATS2, TADA2A, ZNF131, KAT2A, KAT14, SGF29, KAT2B, TADA3, MBIP, ZZZ3
Complex 02148: CARNMT1, RNF113A, LENG9, NR3C2, DTL
Complex 02169: MARK1, CERT1
Complex 02170: LRRC58, CDO1
Complex 02200: KDM2B, PCGF6, PCGF1, RING1, RNF2, YAF2, RYBP, BCOR
Complex 02203: RASSF1, MAP1S, MAP1B
Complex 02204: AMOTL1, AMOT
Complex 02207: RPL9;RPL9P7;RPL9P8;RPL9P9, RPL36AL, RPL26L1, RPL27A, RPL13A, RPS27L, RPL37A, RPS27A, RPL10A, RPL23A, RPL35A, RPL18A, RPL10L, RPS15A, RPS11, RPLP2, RPL18, RPS19, RPL11, RPS10, RPS18, RPL13, RPL10, RPS15, RPL34, RPL3L, RPS24, RPL36, RPL24, RPL27, RPL17, RPL23, RPL29, RPS4X, RPL39, RPS3A, RPL38, RPL7A, RPL32, RPS20, RPL19, RPL31, RPL21, RPS12, RPL28, RPL30, RPL15, RPL35, RPL22, RPS13, RPS23, RPLP0, RPLP1, RPL26, RPS27, RPS16, RPS14, RPS25, RPL14, RPL12, RPL4, RPL8, RPS8, RPS7, RPS9, RPL3, RPS2, YBX1, RPS5, RPS6, RPL7, RPL5, RPS3, RPSA, FAU
Complex 02210: YTHDF1, YTHDF3
Complex 02214: CTSS, IRF2
Complex 02216: C7orf50, DDX21
Complex 02224: CASP2, BBOX1, RTF2
Complex 02236: PLEKHO2, ACTR1B, ACTR10, CAPZA1, CAPZA2, ACTR1A, DCTN6, DCTN4, DCTN1, DCTN3, DCTN2, CAPZB, DCTN5